RHEA:73371: (R)-pantothenate(out) + 2 Na(+)(out) = (R)-pantothenate(in) + 2 Na(+)(in)

Left side:
- (R)-pantothenate (outside): CHEBI:29032; formula C9H16NO5, charge -1; SMILES CC(C)(CO)[C@@H](O)C(=O)NCCC(=O)[O-]
- 2 x Na(+) [sodium(1+)] (outside): CHEBI:29101; formula Na, charge 1; SMILES [Na+]
Right side:
- (R)-pantothenate (inside): CHEBI:29032; formula C9H16NO5, charge -1; SMILES CC(C)(CO)[C@@H](O)C(=O)NCCC(=O)[O-]
- 2 x Na(+) [sodium(1+)] (inside): CHEBI:29101; formula Na, charge 1; SMILES [Na+]
Reaction SMILES (left to right): CC(C)(CO)[C@@H](O)C(=O)NCCC(=O)[O-].[Na+].[Na+]>>CC(C)(CO)[C@@H](O)C(=O)NCCC(=O)[O-].[Na+].[Na+]
Status: approved, transport across a membrane, chemically balanced.
Cross-references: Reactome R-HSA-199206.4

Enzymes curated in Swiss-Prot (4 proteins, 4 organisms):
- Homo sapiens (Human): SLC5A6, Sodium-dependent multivitamin transporter (Q9Y289; experimental; PMID:10329687, PMID:25809983)
- Mus musculus (Mouse): Slc5a6, Sodium-dependent multivitamin transporter (Q5U4D8; experimental; PMID:23104561)
- Rattus norvegicus (Rat): Slc5a6, Sodium-dependent multivitamin transporter (O70247; experimental; PMID:9516450)
- Oryctolagus cuniculus (Rabbit): SLC5A6, Sodium-dependent multivitamin transporter (Q9XT77; by similarity)

Literature: PMID:10334869, PMID:25809983, PMID:10329687
